Immune responses elicited by Plasmodium infection
Accelerator or Brake: Immune Regulators in Malaria. Chunmei Cai, et al. Front Cell Infect Microbiol. 2020;10:610121. PMC7758250, F1

Immune responses elicited by Plasmodium infection. During malaria infection, different PAMPs secreted from merozoites can be sensed by PRRs and activate the innate immunity (left panel). cDCs, macrophages, and pDCs are the crucial innate immune cells to defend malaria infection. Within the cytosol of these cells, pathogenic RNA interacts with MDA5 and recruits the adaptor protein MAVS, and Plasmodium gDNA can be detected by cGAS or other DNA sensors to activate adaptor protein STING. Both MAVS and STING could recruit serine/threonine-protein kinase TBK1 to phosphorylate IRF3 which translocate to nucleus and induce the expression of IFN-I. Furthermore, parasitic nucleic acid gDNA can also be sensed by inflammasome sensors AIM2, whereas haemozoin and uric acid activates NLRP3, leading to activation of inflammasomes and Caspase-1, which cleave pro-IL-1β and pro-IL-18 to form mature IL-1β and IL-18. Besides, parasite glycosylphosphatidylinositol (GPI) anchors to TLRs, including TLR2-TLR6 or TLR1-TLR2 heterodimers and TLR4 homodimers. TLRs signal transduces through MyD88, which finally causes the activation of NF-κB and MAPKs, and induces the secretion of pro-inflammatory cytokines, such as TNF-α and IL-6, as well as chemokines. Specifically, both CpG and hemozoin-combined gDNA can induce TLR9 translocation, and TLR7 can sense parasite RNA in the endosome of pDCs during the early infection stage, TLR9 as well as TLR7 recruit adaptor protein MyD88 and kinases TRAFs to phosphorylate IRF7 and induce the early robust production of IFN-I. After the innate immune responses, DC acts as a vital APC receiving stimulation via cytokines described upon, is activated and presents the antigens to naïve T cell through combination of MHC and TCR, which builds a bridge between innate and adaptive immunity. During adaptive immunity (right panel), naïve T cells differentiate into different subtypes with unique functions in anti-malaria immunity. Tfh, Th1, and Th17 could facilitate function of B cells, while Treg and IL-10+/IL-27+ CD4+ T cell can suppress B cell function; CD8+ T cells mainly express IFN-γ, and leaving function of Th2 is still uncertain. Activated DCs can also secrete IL-12 to promote the expression of IFN-γ from NK cell, which can enhance function of Th1 and macrophage thus help B cells to secrete antibody. Besides, IL-2 produced by Th1 can help NK cell to kill parasites. The diagram depicts a simplified version of indicated signaling pathway and immune cells involved in anti-malaria immunity. The abbreviations are defined in footnote.

Automatic matches of the figure's words to Homo sapiens gene names (unchecked): PDC, TLR7, TLR9, IRF7, CD4, MAVS, IRF3, CGAS, GPI, AIM2, IL1B, NLRP3
